NEUTRAL ZINC METALLOPEPTIDASE
Organism: Homo sapiens
Source: DGIdb, category

Members (51):
- ACE, ACE2, ADAM10, ADAM11, ADAM12, ADAM15, ADAM17, ADAM18, ADAM2, ADAM20, ADAM21, ADAM23, ADAM28, ADAM29, ADAM30, ADAM8, ADAM9, ADAMTS1, ADAMTS13, ADAMTS2, ADAMTS4, ADAMTS5, ADAMTS6, ADAMTS7, ADAMTS8, ADAMTS9, AFG3L2, AMZ1, AMZ2, ANPEP, BMP1, BRCC3, CHMP1A, COPS5, ECEL1, EIF3H, ERAP2, LNPEP, MATCAP2, MEP1A, MMP2, MMP23B, MMP3, MMP7, MMP9, MPND, NAALADL1, PAPPA, PAPPA2, PITRM1
- PSMD14